Methanogenesis: B12 cofactor synthesis in Methanothermobacter thermautotrophicus str. Delta H
Subsystem of Casini2022 - genome scale metabolic model (iMTD22IC) of Methanothermobacter thermautotrophicus Delta H (BioModels MODEL2211290001), a genome-scale metabolic model of Methanothermobacter thermautotrophicus str. Delta H. It holds 21 reactions and 20 genes.

- Sirohydrochlorin + Cobalt ion, Co2+_c ⇌ Cobalt-sirohydrochlorin, Cobalt-factor II + 2 Intracellular proton, H+_c in the cytosol. CbiX: Sirohydrochlorin cobalt chelatase (EC 4.99.1.3), encoded by ISG35_06665.
- Cobalt-sirohydrochlorin, Cobalt-factor II + S-Adenosyl-L-methionine, SAM + reduced ferredoxin + 2 Intracellular proton, H+_c ⇌ Cobalt-precorrin 3 + S-Adenosyl-L-homocysteine, SAH + oxidized ferredoxin in the cytosol. CbiL: cobalt-precorrin-2 C(20)-methyltransferase (EC 2.1.1.151), encoded by ISG35_06425.
- Cobalt-precorrin 3 + S-Adenosyl-L-methionine, SAM ⇌ Cobalt-precorrin 4 + S-Adenosyl-L-homocysteine, SAH in the cytosol. CbiH: Precorrin-3B C17 methylase (EC 2.1.1.131), encoded by ISG35_06695.
- S-Adenosyl-L-methionine, SAM + Cobalt-precorrin 4 ⇌ S-Adenosyl-L-homocysteine, SAH + Cobalt-precorrin 5A + Intracellular proton, H+_c in the cytosol. CbiF: Precorrin-4 methylase (EC 2.1.1.271), encoded by ISG35_02775.
- Cobalt-precorrin 5B + S-Adenosyl-L-methionine, SAM ⇌ Cobalt-precorrin 6A + S-Adenosyl-L-homocysteine, SAH in the cytosol. CbiD: Precorrin-6A synthase (EC 2.1.1.195), encoded by ISG35_03785.
- Cobalt-precorrin 6B + S-Adenosyl-L-methionine, SAM ⇌ Cobalt-precorrin 7 + S-Adenosyl-L-homocysteine, SAH + CO2 in the cytosol. CbiT: Cobalt-precorrin-6Y C(15)-methyltransferase (EC 2.1.1.196), encoded by ISG35_00640.
- S-Adenosyl-L-methionine, SAM + Cobalt-precorrin 7 → S-Adenosyl-L-homocysteine, SAH + Cobalt-precorrin 8X + Intracellular proton, H+_c in the cytosol. CbiE: Cobalt precorrin 7 methyltransferase decarboxylase (EC 2.1.1.289), encoded by ISG35_07230.
- Cobalt-precorrin 8X + 2 Intracellular proton, H+_c → Cobyrinate in the cytosol. CbiC: Precorrin-8X methylmutase (EC 5.4.99.60), encoded by ISG35_01025.
- Cobyrinate + 2 L-Glutamine + 2 ATP + 2 H2O → cob(II)yrinate a,c-diamide + 2 L-Glutamate + 2 ADP + 2 Phosphate + 2 Intracellular proton, H+_c in the cytosol. CbiA: Cobyrinic acid a,c-diamide synthase, Cob(II)yrinate a,c-diamide synthase (glutamine-hydrolysing) (EC 6.3.5.11), encoded by ISG35_06965.
- NADH + 2 cob(II)yrinate a,c-diamide → Intracellular proton, H+_c + NAD+ + 2 Cob(I)yrinate a,c diamide in the cytosol. Cob(II)yrinic acid a,c-diamide reductase (EC 2.5.1.17), no gene assigned.
- ATP + Cob(I)yrinate a,c diamide → Inorganic triphosphate + Adenosyl cobyrinate diamide, Adenosylcob(III)yrinic acid a,c-diamide in the cytosol. Cob(I)yrinic acid a,c-diamide adenosyltransferase (EC 2.5.1.17), no gene assigned.
- 4 ATP + 4 L-Glutamine + 4 H2O + Adenosyl cobyrinate diamide, Adenosylcob(III)yrinic acid a,c-diamide → 4 ADP + 4 L-Glutamate + 4 Intracellular proton, H+_c + 4 Phosphate + Adenosyl cobyrinate hexaamide in the cytosol. CbiP: Adenosylcobyric acid synthase (glutamine-hydrolysing) (EC 6.3.5.10), encoded by ISG35_03680.
- ATP + Adenosyl cobyrinate hexaamide + D-1-Aminopropan-2-ol O-phosphate → Adenosyl cobinamide phosphate + ADP + Intracellular proton, H+_c + Phosphate in the cytosol. CbiB: Cobalamin biosynthesis protein (EC 6.3.1.10), encoded by ISG35_06725.
- Adenosyl cobinamide phosphate + Guanosine 5'-triphosphate → Adenosine-GDP-cobinamide + Diphosphate in the cytosol. CobU: Adenosyl cobinamide phosphate guanyltransferase (EC 2.7.7.62), encoded by ISG35_05475.
- Adenosine-GDP-cobinamide + N1-(5-Phospho-alpha-D-ribosyl)-5-hydroxybenzimidazole ⇌ Guanosine 5'-monophosphate + 4 Intracellular proton, H+_c + Coalpha-[alpha-(5-hydroxybenzimidazolyl)]-Cobeta-adenosylcobamide 5'-phosphate in the cytosol. CobS: Adenosylcobalamin phosphate synthase, Cobalamin-5-phosphate synthase (EC 2.7.8.26), encoded by ISG35_05280.
- Coalpha-[alpha-(5-hydroxybenzimidazolyl)]-Cobeta-adenosylcobamide 5'-phosphate + H2O ⇌ Phosphate + Adenosylcobalamin-HBI in the cytosol. CobC(Z): Adenosylcobalamin 5' phosphate phosphatase (EC 3.1.3.73), encoded by ISG35_05275.
- Cobalt-precorrin 5A + H2O ⇌ Cobalt-precorrin 5B + Acetaldehyde + Intracellular proton, H+_c in the cytosol. CbiG: Cobalamin biosynthesis protein, Cobalt precorrin 5a deacetylation (EC 3.7.1.12), encoded by ISG35_06720.
- Cobalt-precorrin 6A + NADPH + Intracellular proton, H+_c ⇌ Cobalt-precorrin 6B + NADP+, coenzyme II in the cytosol. CbiJ: Precorrin-6X reductase (EC 1.3.1.54), encoded by ISG35_04735.
- NADH + S-Adenosyl-L-methionine, SAM + 5-amino-1-(5-phospho-D-ribosyl)imidazole ⇌ NAD+ + Ammonia + formate + 5-hydroxybenzimidazole + Phosphate + Intracellular proton, H+_c + 5'-Deoxyadenosine, 5'-da + L-Methionine in the cytosol. BzaAB:5-hydroxybenzimidazole synthase (EC 4.1.99.23), encoded by ISG35_07380 and ISG35_07545.
- Nicotinate D-ribonucleotide + 5-hydroxybenzimidazole ⇌ Intracellular proton, H+_c + nicotinate, 3-pyridinecarboxylic acid + N1-(5-Phospho-alpha-D-ribosyl)-5-hydroxybenzimidazole in the cytosol. CobT: Nicotinate-nucleotide 5-hydroxybenzimidazole phosphoribosyltransferase (EC 2.4.2.21), encoded by ISG35_06805.
- ATP + L-Threonine → CO2 + D-1-Aminopropan-2-ol O-phosphate + ADP in the cytosol. CobD: L threonine kinase/L threonine phosphate decarboxylase, encoded by ISG35_07600.